Automatic matches of the figure's words to Homo sapiens gene names (unchecked): MAPT, REV1, BRD2, ATM, MSH2, UNG, CAT, NLRP2

Caption: AID is believed to initiate SHM through deamination of the dC residues, probably on both strands. In phase Ia, replication over dU, without repair, creates G/C transitions . In phase Ib, removal of the uracil by UNG produces an abasic site that can be cleaved by an APE and subsequently repaired by low-fidelity polymerases, leading to transitions as well as transversions at G/C residues. Alternatively, mutations at G/C residues might arise if a bypass DNA polymerase inserts a base opposite to an abasic site before the lesion has been recognized by APE. The mismatch repair pathway may contribute a small fraction of phase Ib mutation although the exact mechanism is not known. During phase Ib, NBS1 promotes error-free base-excision repair and inhibits the abasic site bypass DNA synthesis or low-fidelity base excision repair, if the abasic site is located in the bottom strand. In phase II, mutations are introduced at adjacent positions, predominantly at nearby A/T pairs, mainly through a MSH2/MSH6 triggered, error-prone, patch repair process. Based on the study by Unniraman et al , the top-strand deaminated C residues contribute to most of the mutations at A/T residues. The low-fidelity base excision pathway, together with pol η, may contribute a small proportion of the A/T mutations and Mre11 might be involved in this minor pathway. Base alterations are shown in red. AP, abasic site.
Paper: A Regulatory Role for NBS1 in Strand-Specific Mutagenesis during Somatic Hypermutation. Likun Du, et al. PLoS One. 2008;3(6):e2482. PMC2423615, Figure 4
Pathway figure: A Regulatory Role for NBS1 in Strand-Specific Mutagenesis during Somatic Hypermutation
